(11S,12R)-epoxy-(5Z,8Z,14Z)-eicosatrienoate + H2O = (11R,12R)-dihydroxy-(5Z,8Z,14Z)-eicosatrienoate
Rhea reaction RHEA:53980

Left side:
- (11S,12R)-epoxy-(5Z,8Z,14Z)-eicosatrienoate [(11S,12R)-EET(1−)]: CHEBI:131969; formula C20H31O3, charge -1; SMILES CCCCC/C=C\C[C@H]1O[C@H]1C/C=C\C/C=C\CCCC(=O)[O-]
- H2O [water]: CHEBI:15377; formula H2O, charge 0; SMILES O
Right side:
- (11R,12R)-dihydroxy-(5Z,8Z,14Z)-eicosatrienoate [(5Z,8Z,11R,12R,14Z)-11,12-dihydroxyicosatrienoate]: CHEBI:138004; formula C20H33O4, charge -1; SMILES CCCCC/C=C\C[C@@H](O)[C@H](O)C/C=C\C/C=C\CCCC(=O)[O-]
Reaction SMILES (left to right): CCCCC/C=C\C[C@H]1O[C@H]1C/C=C\C/C=C\CCCC(=O)[O-].[H]O[H]>>CCCCC/C=C\C[C@@H](O)[C@H](O)C/C=C\C/C=C\CCCC(=O)[O-]
Status: approved, chemically balanced.
Gene Ontology function: GO:0004301 epoxide hydrolase activity
Specific form of: 11,12-epoxy-(5Z,8Z,14Z)-eicosatrienoate + H2O = 11,12-dihydroxy-(5Z,8Z,14Z)-eicosatrienoate (RHEA:44044)

Enzymes curated in Swiss-Prot (3 proteins, 3 organisms):
- Mus musculus (Mouse): Ephx2, Bifunctional epoxide hydrolase 2 (P34914; physiological direction left-to-right; experimental; PMID:7840649)
- Homo sapiens (Human): EPHX2, Bifunctional epoxide hydrolase 2 (P34913; physiological direction left-to-right; by similarity)
- Rattus norvegicus (Rat): Ephx2, Bifunctional epoxide hydrolase 2 (P80299; physiological direction left-to-right; by similarity)

Literature: PMID:7840649
